Altered Hippo pathway signaling contributes to the kidney cystogenesis in Pkd1 mutant ADPKD
Polycystic kidney disease: a Hippo connection. Shenghong Ma, et al. Genes Dev. 2018 Jun 1;32(11-12):737-739. PMC6049516, F1

Altered Hippo pathway signaling contributes to the kidney cystogenesis in Pkd1 mutant ADPKD. In kidney tubular epithelial cells, Pkd1 deficiency leads to ADPKD. The procyst phenotype is mediated by hyperactivated YAP/TAZ and up-regulation of its transcriptional target, c-Myc. RhoGEF (guanine nucleotide exchange factor) LARG, RhoA, and ROCK (Rho-associated protein kinase) act downstream from Pkd1 to regulate the Hippo pathway and YAP/TAZ.

Automatic matches of the figure's words to Homo sapiens gene names (unchecked): PKD1, PKD2, RHOA
